129 reactions in ModelSEED biochemistry, ordered through shared intermediates.

1. rxn00107 | ATP:2'-deoxy-5-hydroxymethylcytidine-5'-diphosphate phosphotransferase | ATP + 2'-Deoxy-5-hydroxymethylcytidine-5'-diphosphate <=> ADP + 2'-Deoxy-5-hydroxymethylcytidine-5'-triphosphate | EC 2.7.4.6; dG'0 -0.3 +/- 1.5 kcal/mol (dGPredictor)
2. rxn00108 | ATP:5-hydroxymethyldeoxycytidylate phosphotransferase | ADP + 2'-Deoxy-5-hydroxymethylcytidine-5'-diphosphate <=> ATP + 5-Hydroxymethyldeoxycytidylate | EC 2.7.4.12; dG'0 0.5 +/- 1.5 kcal/mol (dGPredictor)
3. rxn01223 | 5,10-Methylenetetrahydrofolate:deoxycytidylate 5-hydroxymethyltransferase | H2O + 5-10-Methylenetetrahydrofolate + dCMP <=> Tetrahydrofolate + 5-Hydroxymethyldeoxycytidylate | EC 2.1.2.8; dG'0 -2.4 +/- 0.7 kcal/mol (eQuilibrator)
4. rxn00116 | UDP phosphohydrolase | H2O + UDP => Phosphate + H+ + UMP | EC 3.6.1.5, 3.6.1.6; dG'0 -6.5 +/- 1.5 kcal/mol (dGPredictor)
5. rxn00119 | ATP:UMP phosphotransferase | ATP + UMP <=> ADP + UDP | EC 2.7.4.14, 2.7.4.22, 2.7.4.4; dG'0 -0.5 +/- 1.5 kcal/mol (dGPredictor)
6. rxn00117 | ATP:UDP phosphotransferase | ATP + UDP <=> ADP + UTP | EC 2.7.4.6; dG'0 -0.0 +/- 0.1 kcal/mol (openTECR)
7. rxn00120 | UTP phosphohydrolase | H2O + UTP => Phosphate + UDP + H+ | EC 3.6.1.15, 3.6.1.39, 3.6.1.5; dG'0 -6.7 +/- 1.5 kcal/mol (dGPredictor)
8. rxn00212 | UDP-glucose glucophosphohydrolase | H2O + UDP-glucose => 2 H+ + Glucose-1-phosphate + UMP | EC 3.6.1.45, 3.6.1.8, 3.6.1.9; dG'0 -10.1 +/- 1.6 kcal/mol (dGPredictor)
9. rxn00708 | Uridine 5'-monophosphate phosphohydrolase | H2O + UMP => Phosphate + Uridine | EC 3.1.3.5
10. rxn00709 | ATP:uridine 5'-phosphotransferase | ATP + Uridine <=> ADP + H+ + UMP | EC 2.7.1.48
11. rxn00711 | UMP:diphosphate phospho-alpha-D-ribosyltransferase | PPi + UMP <=> Uracil + PRPP | EC 2.4.2.9
12. rxn00776 | uracil hydro-lyase (adding D-ribose 5-phosphate;pseudouridine-5'-phosphate-forming) | Uracil + ribose-5-phosphate <=> H2O + Pseudouridine 5'-phosphate | EC 3.2.-.-, 4.2.1.70; dG'0 -7.5 +/- 0.7 kcal/mol (eQuilibrator)
13. rxn02375 | ATP:pseudouridine 5'-phosphotransferase | ATP + Pseudouridine <=> ADP + H+ + Pseudouridine 5'-phosphate | EC 2.7.1.83; dG'0 -2.7 +/- 0.4 kcal/mol (eQuilibrator)
14. rxn15113 | uracil hydro-lyase (adding D-ribose 5-phosphate;pseudouridine-5'-phosphate-forming) | Uracil + alpha-D-Ribose 5-phosphate <=> H2O + Pseudouridine 5'-phosphate | EC 4.2.1.70; dG'0 -7.6 +/- 0.6 kcal/mol (eQuilibrator)
15. rxn00362 | Cytidine-5'-monophosphate phosphoribohydrolase | H2O + CMP <=> ribose-5-phosphate + Cytosine | EC 3.2.2.10
16. rxn00717 | Cytosine aminohydrolase | H2O + H+ + Cytosine => NH3 + Uracil | EC 3.5.4.1; dG'0 -6.5 +/- 0.6 kcal/mol (eQuilibrator)
17. rxn05911 | uracil:acceptor oxidoreductase | H2O + Uracil + A <=> Malonylurea + AH2 | EC 1.17.99.4
18. rxn06105 | Barbiturate amidohydrolase | H2O + Malonylurea => Malonuric acid | EC 3.5.2.1
19. rxn07445 | 3-oxo-3-ureidopropanoate amidohydrolase (urea- and malonate-forming) | H2O + Malonuric acid => H+ + Urea + Malonate | EC 3.5.1.95
20. rxn00363 | Cytidine-5'-monophosphate phosphohydrolase | H2O + CMP => Phosphate + Cytidine | EC 3.1.3.5, 3.1.3.91; dG'0 -4.2 +/- 0.7 kcal/mol (eQuilibrator)
21. rxn00365 | ATP:cytidine 5'-phosphotransferase | ATP + Cytidine <=> ADP + CMP + H+ | EC 2.7.1.-, 2.7.1.213, 2.7.1.48; dG'0 -2.0 +/- 0.7 kcal/mol (eQuilibrator)
22. rxn00364 | ATP:CMP phosphotransferase | ATP + CMP <=> ADP + CDP | EC 2.7.4.14, 2.7.4.25; dG'0 -0.0 +/- 0.0 kcal/mol (openTECR)
23. rxn00366 | CDP phosphohydrolase | H2O + CDP => Phosphate + CMP + H+ | EC 3.6.1.5, 3.6.1.6; dG'0 -6.5 +/- 1.5 kcal/mol (dGPredictor)
24. rxn00414 | hydrogen-carbonate:L-glutamine amido-ligase (ADP-forming, carbamate-phosphorylating) | H2O + 2 ATP + L-Glutamine + H2CO3 <=> 2 ADP + Phosphate + L-Glutamate + 2 H+ + Carbamoylphosphate | EC 6.3.5.5; dG'0 -4.0 +/- 2.0 kcal/mol (dGPredictor)
25. rxn01018 | carbamoyl-phosphate:L-aspartate carbamoyltransferase | L-Aspartate + Carbamoylphosphate <=> Phosphate + H+ + N-Carbamoyl-L-aspartate | EC 2.1.3.2; dG'0 -5.2 +/- 0.0 kcal/mol (openTECR)
26. rxn01465 | (S)-dihydroorotate amidohydrolase | H2O + S-Dihydroorotate <=> H+ + N-Carbamoyl-L-aspartate | EC 3.5.2.3; dG'0 -1.1 +/- 0.5 kcal/mol (openTECR)
27. rxn00710 | orotidine-5'-phosphate carboxy-lyase (UMP-forming) | H+ + Orotidylic acid => CO2 + UMP | EC 4.1.1.23
28. rxn00712 | UTP:uridine 5'-phosphotransferase | UTP + Uridine <=> UDP + H+ + UMP | EC 2.7.1.48
29. rxn00713 | GTP:uridine 5'-phosphotransferase | GTP + Uridine <=> GDP + H+ + UMP | EC 2.7.1.48
30. rxn00715 | ITP:uridine 5'-phosphotransferase | ITP + Uridine <=> H+ + IDP + UMP | EC 2.7.1.48
31. rxn00707 | ITP:cytidine 5'-phosphotransferase | ITP + Cytidine <=> CMP + H+ + IDP | EC 2.7.1.48
32. rxn00714 | P1,P4-bis(5'-uridyl)-tetraphosphate uridylohydrolase | H2O + UppppU => UTP + 2 H+ + UMP | EC 3.6.1.17
33. rxn00368 | UTP:cytidine 5'-phosphotransferase | UTP + Cytidine <=> UDP + CMP + H+ | EC 2.7.1.48
34. rxn00719 | 5,6-Dihydrouracil:NAD+ oxidoreductase | NAD + Hydrouracil <=> NADH + H+ + Uracil | EC 1.3.1.1
35. rxn16776 | uracil,FMNH2:oxygen oxidoreductase (uracil hydroxylating, ring-opening) | O2 + Uracil + FMNH2 => FMN + (Z)-3-Ureidoacrylate peracid | EC 1.14.99.46
36. rxn16794 | (Z)-3-ureidoacrylate-peracid amidohydrolase | H2O + (Z)-3-Ureidoacrylate peracid <=> H+ + Carbamate + (Z)-3-Peroxyaminoacrylate | EC 3.5.1.-, 3.5.1.110
37. rxn16828 | R09982 | (Z)-3-Peroxyaminoacrylate => Aminoacrylate
38. rxn00720 | 5,6-Dihydrouracil:NADP+ oxidoreductase | NADP + Hydrouracil <=> NADPH + H+ + Uracil | EC 1.3.1.2
39. rxn01366 | Uridine:phosphate alpha-D-ribosyltransferase | Phosphate + Uridine <=> Uracil + Ribose 1-phosphate | EC 2.4.2.2, 2.4.2.3; dG'0 0.5 +/- 0.9 kcal/mol (openTECR)
40. rxn01648 | Cytidine:orthophosphate alpha-D-ribosyltransferase | Phosphate + Cytidine <=> Cytosine + Ribose 1-phosphate | EC 2.4.2.2; dG'0 1.5 +/- 0.6 kcal/mol (eQuilibrator)
41. rxn15049 | Cytidine-5'-monophosphate phosphoribohydrolase | H2O + CMP <=> Cytosine + alpha-D-Ribose 5-phosphate | EC 3.2.2.10; dG'0 -5.2 +/- 0.7 kcal/mol (eQuilibrator)
42. rxn01541 | Cytidine ribohydrolase | H2O + Cytidine <=> D-Ribose + Cytosine | EC 3.2.2.3, 3.2.2.8; dG'0 -2.3 +/- 0.7 kcal/mol (eQuilibrator)
43. rxn15306 | Cytidine ribohydrolase | H2O + Cytidine <=> Cytosine + beta-D-Ribofuranose | EC 3.2.2.-, 3.2.2.8; dG'0 -4.7 +/- 0.6 kcal/mol (eQuilibrator)
44. rxn01025 | 5-Methylcytosine aminohydrolase | H2O + H+ + 5-Methylcytosine => NH3 + Thymine | EC 3.5.4.1; dG'0 -3.4 +/- 0.7 kcal/mol (eQuilibrator)
45. rxn05999 | thymine:acceptor oxidoreductase | H2O + Thymine + A <=> AH2 + 5-Methylbarbiturate | EC 1.17.99.4
46. rxn11578 | 5-Methylbarbiturate amidohydrolase | 2 H2O + 5-Methylbarbiturate => 2 H+ + Urea + Methylmalonate | EC 3.5.2.1
47. rxn01027 | 5,6-Dihydrothymine:NAD+ oxidoreductase | NAD + Dihydrothymine <=> NADH + H+ + Thymine | EC 1.3.1.1
48. rxn01028 | 5,6-Dihydrothymine:NADP+ oxidoreductase | NADP + Dihydrothymine <=> NADPH + H+ + Thymine | EC 1.3.1.2
49. rxn01146 | thymidine:phosphate deoxy-alpha-D-ribosyltransferase | Phosphate + Thymidine <=> Thymine + deoxyribose-1-phosphate | EC 2.4.2.2, 2.4.2.4
50. rxn01799 | deoxyuridine:orthophosphate 2-deoxy-D-ribosyltransferase | Phosphate + Deoxyuridine <=> Uracil + deoxyribose-1-phosphate | EC 2.4.2.1, 2.4.2.23, 2.4.2.3, 2.4.2.4; dG'0 -2.1 +/- 0.7 kcal/mol (eQuilibrator)
51. rxn01360 | (S)-dihydroorotate:fumarate oxidoreductase | O2 + S-Dihydroorotate => H2O2 + Orotate | EC 1.3.3.1, 1.3.98.1
52. rxn01361 | (S)-dihydroorotate:NAD+ oxidoreductase | NAD + S-Dihydroorotate <=> NADH + H+ + Orotate | EC 1.3.1.14, 1.3.3.2; dG'0 3.8 +/- 0.7 kcal/mol (openTECR)
53. rxn01362 | Orotidine-5'-phosphate:diphosphate phospho-alpha-D-ribosyl-transferase | PPi + Orotidylic acid <=> PRPP + Orotate | EC 2.4.2.10; dG'0 -1.3 +/- 0.6 kcal/mol (openTECR)
54. rxn01626 | 5,6-Dihydrouracil amidohydrolase | H2O + Hydrouracil <=> H+ + 3-Ureidopropanoate | EC 3.5.2.2; dG'0 -2.5 +/- 0.5 kcal/mol (openTECR)
55. rxn00654 | N-Carbamoyl-beta-alanine amidohydrolase | H2O + 2 H+ + 3-Ureidopropanoate => CO2 + NH3 + beta-Alanine | EC 3.5.1.6
56. rxn02190 | 5,6-Dihydrothymine amidohydrolase | H2O + Dihydrothymine <=> H+ + 3-Ureidoisobutyrate | EC 3.5.2.2; dG'0 -3.9 +/- 0.7 kcal/mol (eQuilibrator)
57. rxn03188 | 3-Ureidoisobutyrate amidohydrolase | H2O + 2 H+ + 3-Ureidoisobutyrate => CO2 + NH3 + 3-Aminoisobutanoate | EC 3.5.1.6
58. rxn02522 | 2',3'-Cyclic UMP 3'-nucleotidohydrolase | H2O + 2',3'-Cyclic UMP => H+ + 3'-UMP | EC 3.1.4.16
59. rxn01367 | Uridine 3'-monophosphate phosphohydrolase | H2O + 3'-UMP => Phosphate + Uridine | EC 3.1.3.6; dG'0 -4.0 +/- 0.5 kcal/mol (eQuilibrator)
60. rxn00797 | Uridine ribohydrolase | H2O + Uridine => Uracil + D-Ribose | EC 3.2.2.3, 3.2.2.8; dG'0 -5.1 +/- 0.6 kcal/mol (eQuilibrator)
61. rxn02762 | 2',3'-Cyclic CMP 3'-nucleotidohydrolase | H2O + 2',3'-Cyclic CMP => H+ + 3'-CMP | EC 3.1.4.16
62. rxn01704 | Cytidine 3'-phosphate phosphohydrolase | H2O + 3'-CMP => Phosphate + Cytidine | EC 3.1.3.6; dG'0 -4.9 +/- 0.7 kcal/mol (eQuilibrator)
63. rxn00369 | GTP:cytidine 5'-phosphotransferase | GTP + Cytidine <=> GDP + CMP + H+ | EC 2.7.1.-, 2.7.1.48
64. rxn05818 | Deoxycytidine triphosphate:DNA deoxynucleotidyltransferase (DNA-directed) | PPi => dCTP | EC 2.7.7.7
65. rxn01222 | dCTP nucleotidohydrolase | H2O + dCTP => PPi + H+ + dCMP | EC 3.6.1.12, 3.6.1.65, 3.6.1.9; dG'0 -9.5 +/- 1.6 kcal/mol (dGPredictor)
66. rxn01217 | dCMP aminohydrolase | H2O + H+ + dCMP => NH3 + dUMP | EC 3.5.4.12; dG'0 -6.1 +/- 0.6 kcal/mol (eQuilibrator)
67. rxn01517 | ATP:dUMP phosphotransferase | ATP + dUMP <=> ADP + dUDP | EC 2.7.4.4, 2.7.4.9; dG'0 -0.5 +/- 1.5 kcal/mol (dGPredictor)
68. rxn01678 | ATP:dUDP phosphotransferase | ATP + dUDP <=> ADP + dUTP | EC 2.7.4.6; dG'0 -0.3 +/- 1.5 kcal/mol (dGPredictor)
69. rxn01519 | dUTP nucleotidohydrolase | H2O + dUTP => PPi + H+ + dUMP | EC 3.6.1.19, 3.6.1.23; dG'0 -9.5 +/- 1.6 kcal/mol (dGPredictor)
70. rxn01520 | 5,10-Methylenetetrahydrofolate:dUMP C-methyltransferase | 5-10-Methylenetetrahydrofolate + dUMP => dTMP + Dihydrofolate | EC 2.1.1.45
71. rxn01145 | Thymidylate 5'-phosphohydrolase | H2O + dTMP <=> Phosphate + Thymidine | EC 3.1.3.35, 3.1.3.5; dG'0 -4.0 +/- 0.8 kcal/mol (eQuilibrator)
72. rxn01143 | ATP:thymidine 5'-phosphotransferase | ATP + Thymidine <=> ADP + H+ + dTMP | EC 2.7.1.21
73. rxn01513 | ATP:dTMP phosphotransferase | ATP + dTMP <=> ADP + dTDP | EC 2.7.4.12, 2.7.4.13, 2.7.4.9; dG'0 -0.2 +/- 0.0 kcal/mol (openTECR)
74. rxn01511 | dTDP phosphohydrolase | H2O + dTDP => Phosphate + H+ + dTMP | EC 3.6.1.5, 3.6.1.6; dG'0 -6.5 +/- 1.5 kcal/mol (dGPredictor)
75. rxn05819 | deoxythymidine triphosphate:DNA deoxynucleotidyltransferase (DNA-directed) | PPi => TTP | EC 2.7.7.7
76. rxn01514 | dTTP nucleotidohydrolase | H2O + TTP => Phosphate + H+ + dTDP | EC 3.6.1.15, 3.6.1.39, 3.6.1.5; dG'0 -6.7 +/- 1.5 kcal/mol (dGPredictor)
77. rxn01512 | ATP:dTDP phosphotransferase | ATP + dTDP <=> ADP + TTP | EC 2.7.4.6; dG'0 -0.3 +/- 1.5 kcal/mol (dGPredictor)
78. rxn01515 | dTTP:cytidine 5'-phosphotransferase | TTP + Cytidine <=> CMP + H+ + dTDP | EC 2.7.1.48
79. rxn01516 | dTTP:uridine 5'-phosphotransferase | Uridine + TTP <=> H+ + UMP + dTDP | EC 2.7.1.48
80. rxn01129 | dATP:uridine 5'-phosphotransferase | dATP + Uridine <=> H+ + UMP + dADP | EC 2.7.1.48
81. rxn01128 | dATP:cytidine 5'-phosphotransferase | dATP + Cytidine <=> CMP + H+ + dADP | EC 2.7.1.48; dG'0 -3.6 +/- 0.8 kcal/mol (eQuilibrator)
82. rxn05843 | polyribonucleotide:phosphate uridylyltransferase | Phosphate => UDP | EC 2.7.7.8
83. rxn05845 | polyribonucleotide:phosphate cytidylyltransferase | Phosphate => CDP | EC 2.7.7.8
84. rxn00409 | ATP:CDP phosphotransferase | ATP + CDP <=> ADP + CTP | EC 2.7.4.6; dG'0 -0.3 +/- 1.5 kcal/mol (dGPredictor)
85. rxn00367 | CTP diphosphohydrolase (diphosphate-forming) | H2O + CTP => PPi + CMP + H+ | EC 3.6.1.-, 3.6.1.65, 3.6.1.8; dG'0 -11.5 +/- 0.7 kcal/mol (eQuilibrator)
86. rxn05847 | CTP:RNA cytidylyltransferase (DNA-directed) | PPi => CTP | EC 2.7.7.48, 2.7.7.6
87. rxn00407 | CTP aminohydrolase | H2O + CTP + H+ => NH3 + UTP | EC 3.5.4.13; dG'0 -5.2 +/- 0.6 kcal/mol (eQuilibrator)
88. rxn00410 | UTP:ammonia ligase (ADP-forming) | ATP + NH3 + UTP <=> ADP + Phosphate + CTP + 2 H+ | EC 6.3.4.2; dG'0 -1.1 +/- 0.7 kcal/mol (eQuilibrator)
89. rxn00408 | CTP phosphohydrolase | H2O + CTP => Phosphate + H+ + CDP | EC 3.6.1.15, 3.6.1.5; dG'0 -6.7 +/- 1.5 kcal/mol (dGPredictor)
90. rxn05848 | UTP:RNA uridylyltransferase | PPi => UTP | EC 2.7.7.48, 2.7.7.52, 2.7.7.6
91. rxn00412 | UTP:L-glutamine amido-ligase (ADP-forming) | H2O + ATP + L-Glutamine + UTP <=> ADP + Phosphate + L-Glutamate + CTP + 2 H+ | EC 6.3.4.2; dG'0 -5.6 +/- 0.7 kcal/mol (eQuilibrator)
92. rxn05235 | 2'-Deoxyuridine 5'-triphosphate:oxydized-thioredoxin 2'-oxidoreductase | CTP + trdrd <=> H2O + dCTP + trdox | EC 1.17.4.2
93. rxn01672 | dCTP aminohydrolase | H2O + H+ + dCTP <=> NH3 + dUTP | EC 3.5.4.13; dG'0 -6.0 +/- 0.7 kcal/mol (eQuilibrator)
94. rxn01677 | dUTP nucleotidohydrolase | H2O + dUTP => Phosphate + H+ + dUDP | EC 3.6.1.15, 3.6.1.39; dG'0 -6.7 +/- 1.5 kcal/mol (dGPredictor)
95. rxn06075 | 2'-Deoxyuridine 5'-diphosphate:oxidized-thioredoxin 2'-oxidoreductase | H2O + dUDP + trdox <=> UDP + trdrd | EC 1.17.4.1
96. rxn05236 | 2'-Deoxyuridine 5'-triphosphate:oxydized-thioredoxin 2'-oxidoreductase | UTP + trdrd <=> H2O + dUTP + trdox | EC 1.17.4.2
97. rxn01679 | dUTP:uridine 5'-phosphotransferase | Uridine + dUTP <=> H+ + UMP + dUDP | EC 2.7.1.48
98. rxn01370 | dGTP:uridine 5'-phosphotransferase | dGTP + Uridine <=> H+ + UMP + dGDP | EC 2.7.1.48
99. rxn01510 | dGTP:cytidine 5'-phosphotransferase | dGTP + Cytidine <=> CMP + H+ + dGDP | EC 2.7.1.48
100. rxn13251 | Fumarate dependent DHORD | Fumarate + S-Dihydroorotate => Succinate + Orotate | EC 1.3.98.1; dG'0 -14.3 +/- 0.6 kcal/mol (eQuilibrator)
101. rxn14299 | (S)-dihydroorotate:quinone oxidoreductase | S-Dihydroorotate + Chinone => Orotate + Quinol | EC 1.3.5.2
102. rxn16149 | 3-hydroxypropionate:NADP+ oxidoreductase | NADP + Hydracrylic acid <=> NADPH + H+ + 3-Oxopropanoate | EC 1.1.1.-, 1.1.1.298; dG'0 2.9 +/- 2.1 kcal/mol (dGPredictor)
103. rxn16829 | R09983 | NH3 + 3-Oxopropanoate => H2O + H+ + Aminoacrylate | EC 3.5.1.-
104. rxn39312 | (S)-dihydroorotate:quinone oxidoreductase | S-Dihydroorotate + C15602 <=> Orotate + p-Hydroquinone
105. rxn00463 | Uridine triphosphate pyrophosphohydrolase | H2O + UTP => PPi + H+ + UMP | EC 3.6.1.19, 3.6.1.8; dG'0 -9.5 +/- 1.6 kcal/mol (dGPredictor)
106. rxn01674 | dCTP:uridine 5'-phosphotransferase | Uridine + dCTP <=> H+ + UMP + dCDP | EC 2.7.1.48
107. rxn01221 | dCDP nucleotidohydrolase | H2O + dCDP => Phosphate + H+ + dCMP | EC 3.6.1.12, 3.6.1.6; dG'0 -6.5 +/- 1.5 kcal/mol (dGPredictor)
108. rxn01218 | 2'-Deoxycytidine 5'-monophosphate phosphohydrolase | H2O + dCMP => Phosphate + Deoxycytidine | EC 3.1.3.-, 3.1.3.5; dG'0 -4.6 +/- 0.6 kcal/mol (eQuilibrator)
109. rxn01220 | ATP:deoxycitidine 5'-phosphotransferase | ATP + Deoxycytidine <=> ADP + H+ + dCMP | EC 2.7.1.145, 2.7.1.74; dG'0 -1.7 +/- 0.6 kcal/mol (eQuilibrator)
110. rxn01219 | ATP:dCMP phosphotransferase | ATP + dCMP <=> ADP + dCDP | EC 2.7.4.14, 2.7.4.25; dG'0 -0.2 +/- 0.0 kcal/mol (openTECR)
111. rxn01673 | ATP:dCDP phosphotransferase | ATP + dCDP <=> ADP + dCTP | EC 2.7.4.6; dG'0 -0.3 +/- 1.5 kcal/mol (dGPredictor)
112. rxn01705 | dCTP:cytidine 5'-phosphotransferase | dCTP + Cytidine <=> CMP + H+ + dCDP | EC 2.7.1.48
113. rxn06076 | 2'-Deoxycytidine diphosphate:oxidized-thioredoxin 2'-oxidoreductase | H2O + dCDP + trdox <=> CDP + trdrd | EC 1.17.4.1
114. rxn01368 | Cytidine aminohydrolase | H2O + H+ + Cytidine => NH3 + Uridine | EC 3.5.4.5; dG'0 -3.8 +/- 0.8 kcal/mol (openTECR)
115. rxn15118 | Uridine ribohydrolase | H2O + Uridine => Uracil + beta-D-Ribofuranose | EC 3.2.2.3; dG'0 -7.5 +/- 0.7 kcal/mol (eQuilibrator)
116. rxn01518 | ATP:deoxyuridine 5'-phosphotransferase | ATP + Deoxyuridine <=> ADP + H+ + dUMP | EC 2.7.1.21; dG'0 -3.2 +/- 0.4 kcal/mol (eQuilibrator)
117. rxn01521 | 2'-Deoxyuridine 5'-monophosphate phosphohydrolase | H2O + dUMP => Phosphate + Deoxyuridine | EC 3.1.3.5; dG'0 -3.1 +/- 0.3 kcal/mol (eQuilibrator)
118. rxn01706 | dUTP:cytidine 5'-phosphotransferase | dUTP + Cytidine <=> CMP + H+ + dUDP | EC 2.7.1.48; dG'0 -3.5 +/- 0.6 kcal/mol (eQuilibrator)
119. rxn01800 | Deoxycytidine aminohydrolase | H2O + H+ + Deoxycytidine => NH3 + Deoxyuridine | EC 3.5.4.14, 3.5.4.5; dG'0 -4.6 +/- 0.6 kcal/mol (eQuilibrator)
120. rxn04464 | 5,10-methylenetetrahydrofolate,NADPH:dUMP C-methyltransferase | 5-10-Methylenetetrahydrofolate + dUMP + FADH2 => FAD + Tetrahydrofolate + dTMP | EC 2.1.1.148
121. rxn05059 | dCTP aminohydrolase (dUMP-forming) | 2 H2O + dCTP => PPi + NH3 + dUMP | EC 3.5.4.30
122. rxn37797 | RXN-8850.d | NADPH + H+ + 5-10-Methylenetetrahydrofolate + dUMP => NADP + Tetrahydrofolate + dTMP | EC 2.1.1.148
123. rxn05289 | NADPH:oxidized-thioredoxin oxidoreductase | NADPH + H+ + trdox <=> NADP + trdrd | EC 1.6.4.5, 1.8.1.9
124. rxn06247 | Nucleoside:purine(pyrimidine) deoxy-D-ribosyltransferase | Thymidine + Base <=> Thymine + 2-Deoxy-D-ribosyl-base | EC 2.4.2.6
125. rxn15489 | 3-Ureidoisobutyrate amidohydrolase | H2O + 2 H+ + 3-Ureidoisobutyrate => CO2 + NH3 + D-3-Amino-isobutanoate | EC 3.5.1.6
126. rxn15490 | 3-Ureidoisobutyrate amidohydrolase | H2O + 2 H+ + 3-Ureidoisobutyrate => CO2 + NH3 + L-3-Amino-isobutyrate | EC 3.5.1.6
127. rxn16826 | Ureidoacrylate amidohydrolase | H2O + Ureidoacrylate => H+ + Carbamate + Aminoacrylate | EC 3.5.1.110
128. rxn16827 | R09981 | NADH + (Z)-3-Ureidoacrylate peracid => H2O + NAD + Ureidoacrylate
129. rxn39363 | Nucleoside:purine(pyrimidine) deoxy-D-ribosyltransferase | Thymidine + Base <=> Thymine + Deoxynucleoside

Name of this KEGG pathway: Pyrimidine metabolism